Organism: Homo sapiens
Source: miRTarBase
Content: experimentally tested microRNA to target interactions; genes are those of the organism named

Weak evidence from HITS-CLIP, PMID 19536157 (2):
- LRRC10 (leucine rich repeat containing 10)
- TMPRSS6 (transmembrane serine protease 6)

Weak evidence from HITS-CLIP, PMID 23313552 (6):
- ALDH6A1 (aldehyde dehydrogenase 6 family member A1)
- ARSK (arylsulfatase family member K)
- COX6B1 (cytochrome c oxidase subunit 6B1)
- NFIC (nuclear factor I C)
- PLAC8 (placenta associated 8)
- RAP2B (RAP2B, member of RAS oncogene family)

Weak evidence from HITS-CLIP, PMID 23706177 (1):
CPM

Weak evidence from HITS-CLIP, PMID 23824327 (3):
DHODH PARP2 TIMM29

Weak evidence from HITS-CLIP, PMID 28735896 (1):
WHAMM

Weak evidence from PAR-CLIP, PMID 20371350 (1):
ZBED3

Weak evidence from PAR-CLIP, PMID 21572407 (2):
ACP1, GPBP1L1

Weak evidence from PAR-CLIP, PMID 23446348 (5):
TMED4, NACC2, DIABLO, MED28, ALG10B

Weak evidence from PAR-CLIP, PMID 23592263 (7):
PRRT2 HAPSTR1 BCL3 UBALD1 UBE2Q1 ZBTB35 SYT2

Weak evidence from PAR-CLIP, PMID 24398324 (2):
- EEF2 (eukaryotic translation elongation factor 2)
- ACTB (actin beta)

Weak evidence from PAR-CLIP, PMID 26701625 (7):
CHD3 MPP2 VASP GNAI2 GLIS2 RUSF1 FOXK1

Weak evidence from PAR-CLIP, PMID 27292025 (5):
DPPA4 RAB5B RPL23A ZMIZ1 ZNF394

microRNA: hsa-miR-6772-5p
